Pentose phosphate pathway in Alkalilimnicola ehrlichii (strain ATCC BAA-1101 / DSM 17681 / MLHE-1)

Class: Carbohydrate degradation

Sub-pathway: D-ribose 5-phosphate from D-ribulose 5-phosphate (non-oxidative stage)
Step 1 of 1: Ribose-5-phosphate isomerase A, gene rpiA (Mlg_0086), UniProt Q0ACJ4, EC 5.3.1.6
  aldehydo-D-ribose 5-phosphate = D-ribulose 5-phosphate [RHEA:14657]
  Function: Catalyzes the reversible conversion of ribose-5-phosphate to ribulose 5-phosphate.
  Evidence for the pathway: by sequence model
